# N4x-N4y:*-C1a:C8y+C8y-C8y+C8y; N4x-N4y:*-C1a:C8y+C8y-C8y+C8y
KEGG reaction class RC02171 (atom-type changes at the reaction centre, the different atoms and the matched atoms)

Substrate-product pairs:
- Xanthine / Theophylline

Reactions:
- Xanthine + 2 S-Adenosyl-L-methionine <=> Theophylline + 2 S-Adenosyl-L-homocysteine (R08410)
